cyclotryprostatins biosynthetic gene cluster (FunBGCs FBGC00642)

Organism: Penicillium brasilianum ZJ-7
Core enzymes: NRPS, PT (DMATS), PT (DMATS)

Genes, in cluster order
- ctpNRPS (Penbra__000005; Penbra_:cds.g5.t1): nonribosomal peptide synthetase CtpNRPS
- ctpP450-1 (Penbra__000006; Penbra_:cds.g6.t1): cytochrome P450 monooxygenase CtpP450-1
- ctpOMT (Penbra__000007; Penbra_:cds.g7.t1): methyltransferase CtpOMT
- ctpPT-1 (Penbra__000008; Penbra_:cds.g8.t1): DMATS-type prenyltransferase CtpPT-1
- ctpP450-2 (Penbra__000009; Penbra_:cds.g9.t1): cytochrome P450 monooxygenase CtpP450-2
- ctpOx (Penbra__000010; Penbra_:cds.g10.t1): 2OG-Fe(II)-dependent dioxygenase CtpOx
- ctpP450-3 (Penbra__000011; Penbra_:cds.g11.t1): cytochrome P450 monooxygenase CtpP450-3
- ctpPT-2 (Penbra__000012; Penbra_:cds.g12.t1): DMATS-type prenyltransferase CtpPT-2
- ctpPT-MFS (Penbra__000013; Penbra_:cds.g13.t1): major facilitator superfamily transporter CtpPT-MFS

References: PMID 31480589, doi:10.3390/md17090514